Bub3 (MGI:MGI:1343463)
Organism: Mus musculus
Type: Gene Ontology causal activity model

Annotated activities:
- Bub3 acts causally upstream of or within mitotic sister chromatid segregation [mutant phenotype: PMID 15898111]
- Bub3 acts causally upstream of or within regulation of meiotic cell cycle (occurs in cellular_component; occurs in oocyte) [direct assay: PMID 32284991]
- Bub3 acts causally upstream of or within spindle assembly checkpoint signaling (occurs in cellular_component; occurs in oocyte) [direct assay: PMID 32284991]
- Bub3 acts causally upstream of or within spindle assembly involved in female meiosis [direct assay: PMID 32284991]
- Bub3 acts causally upstream of or within attachment of spindle microtubules to kinetochore (occurs in cellular_component; occurs in oocyte) [direct assay: PMID 32284991]
- Bub3 acts causally upstream of or within homologous chromosome pairing at meiosis (occurs in cellular_component; occurs in oocyte) [direct assay: PMID 32284991]
- Bub3 acts causally upstream of or within chromosome segregation [mutant phenotype: PMID 15898111]
- Bub3 has protein binding; input Wapl; occurs in cellular_component; occurs in oocyte [physical interaction: PMID 32284991]
Other statements:
- Bub3 (located in kinetochore (occurs in oocyte)) [direct assay: PMID 32284991]